polybrominated biphenyls and diphenyl ethers biosynthesis (MetaCyc pathway; reactions matched in BKMS-react)

1. 2,4-dibromophenol + dioxygen + reduced ferredoxin [iron-sulfur] cluster + H+ = 2,4-dibromo-6-(2,4-dibromophenoxy)phenol + H2O + oxidized ferredoxin [iron-sulfur] cluster
   enzyme:  (EC 1.14.19.M18)
   note: natural substrates, generic, protein
   ids: MetaCyc RXN-19060
2. 2,4-dibromophenol + dioxygen + reduced ferredoxin [iron-sulfur] cluster + H+ = 2,6-dibromo-4-(2,4-dibromophenoxy)phenol + H2O + oxidized ferredoxin [iron-sulfur] cluster
   enzyme:  (EC 1.14.19.M18)
   note: natural substrates, generic, protein
   ids: MetaCyc RXN-19064
3. 2,3,4-tribromo-1H-pyrrole + 2,4-dibromophenol + dioxygen + reduced ferredoxin [iron-sulfur] cluster + H+ = pentabromopseudilin + H2O + oxidized ferredoxin [iron-sulfur] cluster
   enzyme:  (EC 1.14.19.M18)
   note: natural substrates, generic, protein
   ids: MetaCyc RXN-19076
4. 2,4-dibromophenol + dioxygen + reduced ferredoxin [iron-sulfur] cluster + H+ = 2-bromo-4-(2,4-dibromophenoxy)phenol + H2O + oxidized ferredoxin [iron-sulfur] cluster + bromide
   enzyme:  (EC 1.14.19.M18)
   note: natural substrates, generic, protein
   ids: MetaCyc RXN-19097
5. 2,4-dibromophenol + dioxygen + reduced ferredoxin [iron-sulfur] cluster + H+ = 4,4,6-tribromo-2,2-biphenol + H2O + oxidized ferredoxin [iron-sulfur] cluster + bromide
   enzyme:  (EC 1.14.19.M18)
   note: natural substrates, generic, protein
   ids: MetaCyc RXN-19098
6. 2,4-dibromophenol + dioxygen + reduced ferredoxin [iron-sulfur] cluster + H+ = 3,3,5,5'-tetrabromo-2,2'-biphenyldiol + H2O + oxidized ferredoxin [iron-sulfur] cluster
   enzyme:  (EC 1.14.19.M18)
   note: natural substrates, generic, protein
   ids: MetaCyc RXN-19099
7. 2,3,4-tribromo-1H-pyrrole + dioxygen + reduced ferredoxin [iron-sulfur] cluster + H+ = hexabromo-2,2'-bipyrrole + H2O + oxidized ferredoxin [iron-sulfur] cluster
   enzyme:  (EC 1.14.19.M18)
   note: natural substrates, generic, protein
   ids: MetaCyc RXN-19075
8. 2,4,6-tribromophenol + dioxygen + reduced ferredoxin [iron-sulfur] cluster + H+ = 2,6-dibromo-4-(2,4,6-tribromophenoxy)phenol + H2O + oxidized ferredoxin [iron-sulfur] cluster + bromide
   enzyme:  (EC 1.14.19.M18)
   note: natural substrates, generic, protein
   ids: MetaCyc RXN-19103
9. pentabromopseudilin = 2,3,5,7-tetrabromobenzofuro[3,2-b]pyrrole + bromide
   enzyme: no enzyme assigned
   note: natural substrates
   ids: MetaCyc RXN-19102
Gene names in square brackets are Swiss-Prot proteins with that EC number.